Chang2011_MetabolicNetworkReconstruction_ChlamydomonasReinhardtii (BioModels MODEL1106200000): Riboflavin metabolism
Organism: Chlamydomonas reinhardtii
13 reactions and 11 genes.

1. dimethylbenzimidazole-riboflavin conversion
   5,6-Dimethylbenzimidazole + H2O + Ammonium + Nicotinate D-ribonucleotide + 3 O2 <-> 3 Formate + 5 H+ + Phosphate + Riboflavin  (cytosol)

2. ATP:riboflavin 5'-phosphotransferase
   ATP + Riboflavin -> ADP + FMN + H+  (cytosol)
   Genes: CRv4_Au5.s13.g5211.t1 or CRv4_Au5.s6.g13629.t1

3. ATP:FMN adenylyltransferase, EC 2.7.7.2
   ATP + FMN + 2 H+ -> FAD + Diphosphate  (cytosol)
   Genes: CRv4_Au5.s13.g4911.t1 or CRv4_Au5.s6.g13629.t1

4. riboflavin-5-phosphate phosphohydrolase (acid optimum)
   FMN + H2O -> Phosphate + Riboflavin  (cytosol)
   Genes: CRv4_Au5.s16.g6782.t1

5. GTP 7,8-8,9-dihydrolase (diphosphate-forming)
   GTP + 3 H2O -> 2,5-Diamino-6-hydroxy-4-(5'-phosphoribosylamino)-pyrimidine + Formate + 2 H+ + Diphosphate  (chloroplast)
   Genes: CRv4_Au5.s14.g5468.t1 or CRv4_Au5.s9.g15352.t1

6. 2,5-Diamino-6-hydroxy-4-(5-phosphoribosylamino)-pyrimidine 2-aminohydrolase
   2,5-Diamino-6-hydroxy-4-(5'-phosphoribosylamino)-pyrimidine + H2O -> 5-Amino-6-(5'-phosphoribosylamino)uracil + Ammonium  (chloroplast)
   Genes: CRv4_Au5.s12.g4183.t1

7. 5-amino-6-(5-phosphoribitylamino)uracil:NADP+ 1'-oxidoreductase, EC 1.1.1.193
   5-Amino-6-(5'-phosphoribosylamino)uracil + H+ + NADPH -> 5-Amino-6-(5'-phosphoribitylamino)uracil + NADP+  (chloroplast)
   Genes: CRv4_Au5.s17.g7623.t1

8. 5-Amino-6-(1-D-ribitylamino)uracil synthase, EC 3.1.3.-, 3.1.3.104
   5-Amino-6-(5'-phosphoribitylamino)uracil + H2O -> 4-(1-D-Ribitylamino)-5-aminouracil + Phosphate  (chloroplast)

9. 6,7-Dimethyl-8-(1-D-ribityl)lumazine:6,7-dimethyl-8-(1-D-ribityl) lumazine 2,3-butanediyltransferase, EC 2.5.1.78, 2.5.1.9
   4-(1-D-Ribitylamino)-5-aminouracil + 3,4-dihydroxy-2-butanone 4-phosphate -> 6,7-Dimethyl-8-(1-D-ribityl)lumazine + H+ + 2 H2O + Phosphate  (chloroplast)
   Genes: CRv4_Au5.s2.g8580.t1

10. riboflavin synthase, EC 2.5.1.9
   2 6,7-Dimethyl-8-(1-D-ribityl)lumazine + H+ -> 4-(1-D-Ribitylamino)-5-aminouracil + Riboflavin  (chloroplast)
   Genes: CRv4_Au5.s6.g13328.t1

11. nicotinate-nucleotide---dimethylbenzimidazole phosphoribosyltransferase
   5,6-Dimethylbenzimidazole + Nicotinate D-ribonucleotide -> N1-(5-Phospho-alpha-D-ribosyl)-5,6-dimethylbenzimidazole + H+ + Nicotinate  (cytosol)
   Genes: CRv4_Au5.s12.g4175.t1

12. alpha-ribazole synthase
   N1-(5-Phospho-alpha-D-ribosyl)-5,6-dimethylbenzimidazole + H2O -> Phosphate + N1-(alpha-D-ribosyl)-5,6-dimethylbenzimidazole  (cytosol)

13. D-ribulose 5-phosphate formate-lyase
   alpha-D-Ribose 5-phosphate -> 3,4-dihydroxy-2-butanone 4-phosphate + Formate + H+  (chloroplast)
   Genes: CRv4_Au5.s14.g5468.t1

Genes: CRv4_Au5.s13.g4911.t1, CRv4_Au5.s6.g13629.t1, CRv4_Au5.s13.g5211.t1, CRv4_Au5.s17.g7623.t1, CRv4_Au5.s12.g4183.t1, CRv4_Au5.s2.g8580.t1, CRv4_Au5.s14.g5468.t1, CRv4_Au5.s9.g15352.t1, CRv4_Au5.s12.g4175.t1, CRv4_Au5.s16.g6782.t1, CRv4_Au5.s6.g13328.t1